holo-[4-hydroxyphenylalkanoate synthase] (cpd42316) in ModelSEED biochemistry

Consumed in:
- ATP + 4-Hydroxybenzoate + holo-[4-hydroxyphenylalkanoate synthase] <=> PPi + AMP + 4-hydroxyphenyl-[4-hydroxyphenylalkanoate synthase] (rxn53746)
- 4-hydroxybenzoyl-adenylate + holo-[4-hydroxyphenylalkanoate synthase] <=> AMP + H+ + 4-hydroxyphenyl-[4-hydroxyphenylalkanoate synthase] (rxn53747)